Compound: 6-Methoxytaxifolin
KEGG compound C09770

## Properties
- Formula: C16H14O8
- Exact mass: 334.0689
- Mol weight: 334.2776

## Classification
- Lipids > PK  Polyketides > PK12 Flavonoids > PK1214 Flavanones
- Phytochemical compounds > Flavonoids > Flavonoids > Dihyroflavonols

## Cross-references
- CAS: 31076-39-8
- PubChem: 11958
- ChEBI: 2213
- KNApSAcK: C00008594
- 3DMET: B03268
- NIKKAJI: J2.095.788C
